MNXR203926: reaction in the MetaNetX namespace

Reaction: cholate (MNXM1371683) + O2 (MNXM735438) + NADPH (MNXM738702) = (2S)-2-isopropyl-3-oxosuccinate (MNXM1602) + NADP(+) (MNXM5) + 2 H2O (WATER)
Not balanced or not checked.
Compounds:
- cholate (MNXM1371683; chebi:29747), C24H39O5, charge -1, SMILES C[C@H](CCC(=O)[O-])[C@H]1CC[C@H]2[C@@H]3[C@H](O)C[C@@H]4C[C@H](O)CC[C@]4(C)[C@H]3C[C@H](O)[C@]12C
- O2 (MNXM735438; chebi:15379), O2, charge 0, SMILES O=O
- NADPH (MNXM738702; chebi:57783), C21H26N7O17P3, charge -4, SMILES NC(=O)C1=CN([C@@H]2O[C@H](COP(=O)([O-])OP(=O)([O-])OC[C@H]3O[C@@H](N4C=NC5=C4N=CN=C5N)[C@H](OP(=O)([O-])[O-])[C@@H]3O)[C@@H](O)[C@H]2O)C=CC1
- (2S)-2-isopropyl-3-oxosuccinate (MNXM1602; chebi:17214), C7H8O5, charge -2, SMILES CC(C)[C@H](C(=O)[O-])C(=O)C(=O)[O-]
- NADP(+) (MNXM5; chebi:58349), C21H25N7O17P3, charge -3, SMILES NC(=O)C1=CC=C[N+]([C@@H]2O[C@H](COP(=O)([O-])OP(=O)([O-])OC[C@H]3O[C@@H](N4C=NC5=C4N=CN=C5N)[C@H](OP(=O)([O-])[O-])[C@@H]3O)[C@@H](O)[C@H]2O)=C1
- H2O (WATER; mnx:WATER), H2O, charge 0, SMILES [H]O[H]

The same reaction in each source database:
- VMH 3DHCAS: O2 + h + Nicotinamide adenine dinucleotide phosphate - reduced + Cholate => 2 Water + Nicotinamide adenine dinucleotide phosphate + 3-Dehydrocholate
